Enolase (gene ENO, UniProt C0M6K5, HMDBP13158); also called 2-phospho-D-glycerate hydro-lyase, 2-phosphoglycerate dehydratase

Organism: Streptococcus equi subsp. equi 4047
EC: 4.2.1.11
Specific function: Catalyzes the reversible conversion of 2-phosphoglycerate into phosphoenolpyruvate. It is essential for the degradation of carbohydrates via glycolysis.
Domains: Enolase_C (PF00113), Enolase_N (PF03952)

Pathways:
Biosynthesis of amino acids (map01230); Biosynthesis of secondary metabolites (map01110); Carbon metabolism (map01200); glycolysis; Glycolysis / Gluconeogenesis (map00010); Methane metabolism (map00680); Microbial metabolism in diverse environments (map01120); RNA degradation (map03018)

Gene Ontology:
Biological process: glycolysis
Cellular component: cell surface; extracellular region; phosphopyruvate hydratase complex
Molecular function: magnesium ion binding; phosphopyruvate hydratase activity

References:
PMID 19325880